# ABC-2 type transport system ATP-binding protein
KEGG ortholog K01990
Symbol: ABC-2.A

## Functional classification
* KEGG Orthology (KO) > Brite Hierarchies > Protein families: signaling and cellular processes > Transporters
* Transporters > ABC transporters, prokaryotic type > ABC-2 type and other transporters > ABC-2 type transporter

## Genes in model organisms
* Escherichia coli K-12 MG1655: yadG
* Bacillus subtilis subsp. subtilis 168: skfE, ycbN, ydbJ, yhcG, yhcH, natA, ythP, yvfR, yxlF, yybJ
* Mycobacterium tuberculosis H37Rv: Rv1458c, Rv1687c, drrA
* Pseudomonas aeruginosa PAO1: PA2812
* Synechocystis sp. PCC 6803: sll0415, sll0759, slr1113

## Cross-references
* COG: COG1131 COG1134
* TC: 3.A.1
